MiR-451a promotes cell growth, migration and EMT in osteosarcoma by regulating YTHDC1-mediated m6A methylation to activate the AKT/mTOR signaling pathway
MiR-451a promotes cell growth, migration and EMT in osteosarcoma by regulating YTHDC1-mediated m6A methylation to activate the AKT/mTOR signaling pathway. Dong Cao, et al. J Bone Oncol. 2022 Apr;33:100412. PMC8842083, F35

Figure
